MNXR187927: reaction in the MetaNetX namespace

Reaction: calciol (MNXM1364326) + 2 H(+) (MNXM1) + 2 Reduced-ferredoxins (MNXM681091) + O2 (MNXM735438) = calcidiol (MNXM1371240) + 2 Oxidized-ferredoxins (MNXM588581) + H2O (WATER)
Mass and charge balanced.
Compounds:
- calciol (MNXM1364326; chebi:28940), C27H44O, charge 0, SMILES C=C1CC[C@H](O)C/C1=C/C=C1\CCC[C@]2(C)[C@@H]([C@H](C)CCCC(C)C)CC[C@@H]12
- H(+) (MNXM1; mnx:PROTON), H, charge 1, SMILES [H+]
- Reduced-ferredoxins (MNXM681091; seedM:cpd28082), Fe2S2*8, charge 5, SMILES [*][*][Fe+2]1([*][*])S[Fe+3]([*][*])([*][*])S1
- O2 (MNXM735438; chebi:15379), O2, charge 0, SMILES O=O
- calcidiol (MNXM1371240; chebi:17933), C27H44O2, charge 0, SMILES C=C1CC[C@H](O)C/C1=C/C=C1\CCC[C@]2(C)[C@@H]([C@H](C)CCCC(C)(C)O)CC[C@@H]12
- Oxidized-ferredoxins (MNXM588581; seedM:cpd27757), Fe2S2*8, charge 6, SMILES [*][*][Fe+3]1([*][*])S[Fe+3]([*][*])([*][*])S1
- H2O (WATER; mnx:WATER), H2O, charge 0, SMILES [H]O[H]

The same reaction in each source database:
- ModelSEED rxn48314: O2 + 2 H+ + Vitamin D3 + 2 Reduced-ferredoxins = H2O + Calcidiol + 2 Oxidized-ferredoxins
